Signaling mediated by p38-alpha and p38-beta
Signed pathway graph from NCI-PID. Organism: Homo sapiens.
Genes (30): ATF1, ATF2, ATF6, CEBPB, CREB1, DDIT3, EIF4E, EIF4EBP1, ELK4, ESR1, GDI1, HBP1, HSPB1, JUN, KRT19, KRT8, MAPKAPK2, MAPKAPK3, MAPKAPK5, MEF2A, MEF2C, MITF, MKNK1, NOS2, PLA2G4A, PPARGC1A, PTGS2, SLC9A1, TP53, USF1

p38alpha-beta-active activates or gives rise to (+) MEF2A; MSK1-2; SLC9A1; GDI1; USF1; ATF6; KRT8; ESR1; MAPKAPK5; CEBPB; KRT19; TP53; MEF2C; MITF; DDIT3; ATF2; PPARGC1A; ELK4
p38alpha-beta-active activates transcription of (+) PTGS2; NOS2
MAPKAPK5 activates or gives rise to (+) HSPB1
MSK1-2 activates or gives rise to (+) CREB1; EIF4EBP1; ATF1
p38alpha-beta/CK2 is a complex of CK2, p38alpha-beta-active
p38alpha-beta/CK2 activates or gives rise to (+) TP53
p38alpha-beta/HBP1 is a complex of HBP1, p38alpha-beta-active
p38alpha-beta/MAPKAPK2 is a complex of MAPKAPK2, p38alpha-beta-active
p38alpha-beta/MAPKAPK3 is a complex of MAPKAPK3, p38alpha-beta-active
p38alpha-beta/MNK1 is a complex of MKNK1, p38alpha-beta-active
p38alpha-beta/MNK1 activates or gives rise to (+) PLA2G4A; EIF4E
RAB5/GDP/GDI1 is a complex of RAB5/GDP, GDI1
ATF2/c-Jun is a complex of JUN, ATF2
ATF2/c-Jun activates transcription of (+) JUN